New Strategies in Renal Cell Carcinoma: Targeting the Genetic and Metabolic Basis of Disease
New Strategies in Renal Cell Carcinoma: Targeting the Genetic and Metabolic Basis of Disease. Ramaprasad Srinivasan, et al. Clin Cancer Res. ;21(1):10-17. PMC4795462, Figure 1

Potentially drug targetable pathways associated with clear cell RCC include chromatin remodeling and altered tumor metabolism. A, mutations in several chromatin remodeling genes such as PBRM1, SETD2 and BAP1 are common in clear cell RCC and result in altered transcription profiles due to the specific effects of loss of each of these genes. As knowledge of these pathways increases, potential therapies could target downstream transcriptional gain of function or loss of function events. B, higher grade, high stage low survival clear cell tumors are associated with a metabolic shift consistent with a suppression of oxidative phosphorylation and a subsequent dependence upon glycolysis for energy. This would result in a dependence on glucose for ATP and for the conversion of pyruvate to lactate for excretion while suppressing AMP-activated protein kinase (AMPK) to aid fatty acid production and growth. The enzymes and transporters involved in these processes, such as Hexokinase 2 (HK2), lactate dehydrogenase A (LDHA) and glucose transporters 1/4 (GLUT1/4), are potential targets (highlighted in red). Additionally, the increased need for fatty acids for growth requires an alternative carbon metabolite to enter the citric acid cycle to produce the necessary citrate. These tumors would increase their glutamine uptake and conversion to glutamate for entry into the Krebs cycle and both the glutaminase (GLS) and fatty acid synthesis enzymes, such as ATP citrate lyase (ACLY), acetyl-CoA carboxylase (ACC) and Fatty acid synthase (FAS), are potential therapeutic targets. Due to the suppression of the normal flow in the citric acid cycle the alternative reductive carboxylation pathway in used to convert α-ketoglutarate (α-KG) to citrate via the isocitrate dehydrogenase (IDH) enzymes that provide further potential targets.

Automatic matches of the figure's words to Homo sapiens gene names (unchecked): HK2, FAS, SETD2, BAP1, PBRM1, ACLY
